Organism: Homo sapiens
Assembly: Heterodimer

Components:
- CDK1 (Cyclin-dependent kinase 1, UniProt P06493), 1 copy
- CCNA2 (Cyclin-A2, UniProt P20248), 1 copy

EC: 2.7.11.22, 2.7.11.23
Rhea reactions: RHEA:17989, RHEA:46608
Reactome: R-HSA-68906
ChEMBL targets: CHEMBL3038467
Evidence: biological system reconstruction evidence based on orthology evidence used in manual assertion (ECO:0005544)

Complex: Cyclin A2-CDK1 complex
Complex Portal accession: CPX-2004

Cyclin-dependent protein kinase complex. Contributes to G1 to S and G2 to M cell cycle progression in somatic cells by activating DNA replication and preventing subsequent re-replication. Complex formation enables substrate binding to the kinase, leads to a rearrangement of the catalytic site and exposes Thr-161 of CDK1 for phosphorylation and subsequent activation.

Gene Ontology: cyclin-dependent protein kinase activity (GO:0097472); cyclin A2-CDK1 complex (GO:0097122); G2/M transition of mitotic cell cycle (GO:0000086); G1/S transition of mitotic cell cycle (GO:0000082)